Relations between molecules in a Homo sapiens pathway from PathBank.
Pathway Commons derived these pairs by rule from the database's reactions. Any PMIDs belong to those reactions, and may not test the pair.

Each of ABCC8, KCND2, KCNE2, KCNH2, KCNIP2 controls transport of the chemical potassium(1+) [PMID 9023774, 9230439, 9452476, 9831708, 10025409, 10219239 and 51 more].
ALG10B controls transport of the chemical potassium(1+).
Each of CACNA1A, CACNB1, GRIN1, GRIN2A, ORAI1 controls transport of the chemical calcium(2+) [PMID 1309948, 2457808, 2844759, 5961668, 6218823, 8107964 and 49 more].
Each of CACNA1C, CACNA2D2 controls transport of the chemical calcium(2+) [PMID 1309948, 2457808, 2844759, 5961668, 6218823, 7641683 and 63 more].
Each of CACNA1G, CACNA1H, GRIN3A, KCNQ2, KCNQ3, KCNQ4, KCNQ5 controls transport of the chemical calcium(2+).
Each of CHRNA4, CHRNB2 controls transport of the chemical potassium(1+); calcium(2+) [PMID 1309948, 2457808, 2844759, 5961668, 6218823, 8107964 and 49 more].
SLC2A2 controls transport of the chemical D-glucopyranose [PMID 1701966, 2182619, 2656669, 3103217, 3170580, 3399500 and 23 more].
Found in complexes with one another: CACNA1A, CACNA2D2, CACNB1.

Genes (23): ABCC8, ALG10B, CACNA1A, CACNA1C, CACNA1G, CACNA1H, CACNA2D2, CACNB1, CHRNA4, CHRNB2, GRIN1, GRIN2A, GRIN3A, KCND2, KCNE2, KCNH2, KCNIP2, KCNQ2, KCNQ3, KCNQ4, KCNQ5, ORAI1, SLC2A2
Small molecules (3): D-glucopyranose; calcium(2+); potassium(1+)

Pathway: Nateglinide Action Pathway